Organism: Saccharomyces cerevisiae S288C
EC: 2.5.1.47
Copies in the complex: 2

Reactions catalysed:
Hydrogen sulfide + O-Acetylserine <=> L-Cysteine + Acetic acid + Hydrogen Ion
L-Cysteine => Hydrogen Ion + Hydrogen sulfide + 2-Aminoacrylic acid

Enzyme or complex: O-acetylserine sulfhydrylase A (Putative cysteine synthase, YGR012W, UniProt P53206)